Organism: Homo sapiens
Source: GPCRdb, subfamily

Members (3):
- C3AR1, C5AR1, C5AR2

Category: Complement peptide receptors